Pex6 (MGI:MGI:2385054)
GO-CAM causal activity model. Organism: Mus musculus.

Annotated activities:
- Pex6 has protein binding; input Smad2 [physical interaction: PMID 14651998]